Overview of serine-glycine-one-carbon (SGOC) metabolic pathway
Serine metabolism in tumor progression and immunotherapy. Dong Huang, et al. Discov Oncol. 2025 Dec;16(NA). PMC12037972, F1

The overview of serine-glycine-one-carbon (SGOC) metabolic pathway. Serine biosynthesis diverges from glycolysis, utilizing the glycolytic intermediate 3-phosphoglycerate (3-PG). The initial step in serine synthesis involves the PHGDH, which converts 3-PG into 3-phosphohydroxypyruvate (3-PHP). Subsequently, 3-PHP is transformed into phosphoserine and α-ketoglutarate (α-KG) through the activity of phosphoserine aminotransferase 1 (PSAT1), utilizing glutamate as the nitrogen donor. Finally, the catalytic action of phosphoserine phosphatase (PSPH) converts phosphoserine into serine. The removal of exogenous serine activates its biosynthetic pathway. Serine can be converted into glycine and CH2-THF, a one-carbon unit, through a reaction catalyzed by SHMT, which occurs in either the cytosol or the mitochondria. The activation of de novo serine and glycine biosynthesis, along with one-carbon metabolism, generates reductive equivalents that help maintain redox homeostasis and produce α-ketoglutarate and S-adenosyl methionine (SAM), which are crucial for regulating DNA and histone methylation

Text mining of the figure suggests these Homo sapiens genes: PHGDH, PSAT1, PSPH
